Pathway figure: Hexokinase and Hexose Transporters in Preferential Use of Glucose over Fructose and Downstream Metabolic Pathways in the Yeast Yarrowia lipolytica
Paper: The Role of Hexokinase and Hexose Transporters in Preferential Use of Glucose over Fructose and Downstream Metabolic Pathways in the Yeast Yarrowia lipolytica. Piotr Hapeta, et al. Int J Mol Sci. 2021 Sep;22(17):9282. PMC8431455, F5
Candidate Homo sapiens genes, from OCR of the figure and alias matching: MDH2, GPD1, PDA1, FBP1, ACO1, TAL1, IDH1, IDH2

Caption: Simplified schematic representation of the metabolic pathways for polyol and CA biosynthesis in the yeast Y. lipolytica. Abbreviations: CA—citric acid; DHAP—dihydroxyacetone phosphate; E4P—erythrose 4-phosphate; F1.6BP—fructose 1.6-bisphosphate; F6P—fructose 6-phosphate; FUM—fumaric acid; G3P—glycerol 3-phosphate; G6P—glucose 6-phosphate; GA3P—glyceraldehyde 3-phosphate; Gn6P—gluconolactone 6-phosphate; ICA—isocitric acid; KGA—α-ketoglutarate; MA—malic acid; OAA—oxaloacetate; PEP—phosphoenolpyruvate; PPP—pentose phosphate pathway; R5P—ribose 5-phosphate; Ru5P—ribulose 5-phosphate; S7P—sedoheptulose 7-phosphate; SUCC—succinic acid; SucCoA—succinyl-CoA; TCA—tricarboxylic acid cycle; X5P—xylulose 5-phosphate. Gene identifiers: ACO1 (YALI0D09361g); AraDH1 (YALI0F02211g); AraDH2 (YALI0E05643g); CIT1 (YALI0E00638g); CIT2 (YALI0E02684g); ER (YALI0F18590g); FBA1 (YALI0E26004g); FBP1 (YALI0A15972g); FUM1 (YALI0C06776g); GND1 (YALI0B15598g); GPD1 (YALI0B02948g); GUT1 (YALI0F00484g); HXK1 (YALI0B22308g); IDH1 (YALI0E05137g); IDH2 (YALI0D06303g); IDP1 (YALI0F04095g); KGD1 (YALI0E33517g); KGD2 (YALI0E16929g); LSC1 (YALI0E24013g); LSC2 (YALI0D04741g); MaDH1 (YALI0D16753g); MaDH2 (YALI0E14190g); MDH2 (YALI0D18964g); PDA1 (YALI0F20702g); PFK1 (YALI0D16357g); PGI1 (YALI0F07711g); PYK1 (YALI0F09185g); SDH1 (YALI0D11374g); SDH2 (YALI0D23397g); SDH3 (YALI0E29667g); SDH4 (YALI0A14784g); TAL1 (YALI0F15587g); TKL1 (YALI0E06479g); TPI1 (YALI0F05214g); ZWF1 (YALI0E22649g).
